Cellular pyroptosis pathway
Atherosclerosis-induced arterial erectile dysfunction: pathogenesis, diagnosis, and therapeutic strategies. Feng Lyu, et al. Transl Androl Urol. 2025 Sep 26;14(9). PMC12541499, F2

Cellular pyroptosis pathway. Cellular juxtaposition is a novel regulator of pro-inflammatory cell death (69). In the caspase1-dependent cellular juxtaposition pathway, cells can activate inflammatory vesicles in response to multiple factors triggering juxtaposition by activating the corresponding inflammatory vesicles (including NLRP3, AIM2, or pyrin) through the action of PAMPs and DAMPs; NLRP3 recruits ASCs and the precursor caspase-1 through a variety of pathways (70), leading to caspase-1 activation and the maturation and secretion of pro-inflammatory cytokines such as IL-1β and IL-18. Cleavage of inflammatory cysteines forms GSDMD-N (71), which triggers the rupture of cell membranes and promotes the release of inflammatory factors, cell swelling, and pyroptosis. ASC, apoptosis-associated speck-like protein containing a CARD; GSDMD, Gasdermin D; IL, interleukin

Candidate Homo sapiens genes, from OCR of the figure and alias matching: NLRP3, AIM2, GSDMD
